Pathway: protein lipoylation via endogenous pathway
Organism: Toxoplasma gondii

Class: Protein modification

Sub-pathway: protein N(6)-(lipoyl)lysine from octanoyl-[acyl-carrier-protein]
Step 2 of 2: Lipoyl synthase, apicoplast, gene lipA, UniProt Q86G50, EC 2.8.1.8
  [[Fe-S] cluster scaffold protein carrying a second [4Fe-4S](2+) cluster] + N(6)-octanoyl-L-lysyl-[protein] + 2 oxidized [2Fe-2S]-[ferredoxin] + 2 S-adenosyl-L-methionine + 4 H(+) = [[Fe-S] cluster scaffold protein] + N(6)-[(R)-dihydrolipoyl]-L-lysyl-[protein] + 4 Fe(3+) + 2 hydrogen sulfide + 2 5'-deoxyadenosine + 2 L-methionine + 2 reduced [2Fe-2S]-[ferredoxin] [RHEA:16585]
  Cofactors: [4Fe-4S] cluster
  Location: Plastid, apicoplast
  Function: Catalyzes the radical-mediated insertion of two sulfur atoms into the C-6 and C-8 positions of the octanoyl moiety bound to the lipoyl domains of lipoate-dependent enzymes, thereby converting the octanoylated domains into lipoylated derivatives.
  Evidence for the pathway: by sequence model
